Category: Paroxysmal kinesigenic choreoathetosis
Organism: Homo sapiens
Source: DisGeNet, disease

Members (2):
KCNA1, PRRT2